A glycan

## Properties
  Mass: 1346.2 (Cer)
  Composition: (Gal)3 (GalNAc)2 (Glc)1 (Neu5Ac)1 (Cer)1

The glycan described above: (Gal)3 (GalNAc)2 (Glc)1 (Neu5Ac)1 (Cer)1
KEGG glycan G04508

## Cross-references
  CCSD
  GlyTouCan: G82202JN
  JCGGDB: JCGG-STR011307
